Causal activity model. Organism: Mus musculus.

1. ubiquitin activating enzyme activity
   part of: protein ubiquitination (part of ubiquitin-dependent endocytosis; part of ubiquitin-dependent protein catabolic process (occurs in lysosome; input Egfr))
   directly positively regulates (+) step 2 (ubiquitin conjugating enzyme activity)

2. ubiquitin conjugating enzyme activity
   part of: protein ubiquitination (part of ubiquitin-dependent endocytosis; part of ubiquitin-dependent protein catabolic process (occurs in lysosome; input Egfr))
   directly positively regulates (+) step 7 (Cbl ubiquitin protein ligase activity)

3. receptor ligand activity, enabled by Egf [direct assay: PMID 11823423]
   directly positively regulates (+) step 4 (Egfr epidermal growth factor receptor activity) [direct assay: PMID 11823423]

4. epidermal growth factor receptor activity, enabled by Egfr [direct assay: PMID 11823423]
   input: Egfr
   directly positively regulates (+) step 5 (Grb2 molecular adaptor activity) [direct assay: PMID 11823423]

5. molecular adaptor activity, enabled by Grb2 [sequence orthology: PMID 11823423]
   input: Cbl [PMID 11823423]; Egfr [PMID 11823423]
   directly positively regulates (+) step 6 (Egfr protein tyrosine kinase activity) [sequence orthology: PMID 11823423]

6. protein tyrosine kinase activity, enabled by Egfr [mutant phenotype: PMID 11823423]
   input: Cbl [PMID 23457600]
   occurs in: plasma membrane [PMID 15383614]
   part of: negative regulation of epidermal growth factor receptor signaling pathway [PMID 11823423]
   directly positively regulates (+) step 7 (Cbl ubiquitin protein ligase activity) [direct assay: PMID 23457600]

7. ubiquitin protein ligase activity, enabled by Cbl [genetic interaction, mutant phenotype: PMID 11823423, PMID 12754251]
   input: Egfr [PMID 11823423]
   occurs in: plasma membrane [PMID 15383614]
   part of: negative regulation of epidermal growth factor receptor signaling pathway [PMID 11823423, PMID 12754251]; protein ubiquitination (part of ubiquitin-dependent endocytosis; part of ubiquitin-dependent protein catabolic process (occurs in lysosome; input Egfr)) [PMID 11823423]
   directly positively regulates (+) step 8 (Eps15 ubiquitin binding) [mutant phenotype: PMID 15383614]

8. ubiquitin binding, enabled by Eps15 [direct assay: PMID 15383614]
   part of: ubiquitin-dependent endocytosis [PMID 15383614]
   directly positively regulates (+) step 9 (Egfr protein tyrosine kinase activity) [mutant phenotype: PMID 15383614]

9. protein tyrosine kinase activity, enabled by Egfr [direct assay: PMID 15383614]
   input: Eps15 [PMID 15383614]
   occurs in: plasma membrane [PMID 15383614]

Gene products: Cbl, Egf, Egfr, Eps15, Grb2

Model: Negative regulation of epidermal growth factor receptor signaling pathway 2 (Mouse)